Nutrition, One-Carbon Metabolism and Arsenic Methylation
Nutrition, One-Carbon Metabolism and Arsenic Methylation. Ahlam Abuawad, et al. Toxicology. ;457:152803-152803. PMC8349595, F4

One-Carbon Metabolism (OCM). In the folate cycle, a methyl group is transferred from serine to THF by serine hydroxymethyl-transferase, with pyridoxal phosphate (PLP) as a coenzyme, forming 5,10-methylene-THF. This is either used for the synthesis of thymidylate or is reduced to 5-methyl-THF. 5-methyl-THF is the most prevalent form of naturally occurring dietary folate. Fortification of foods uses the synthetic and chemically stable form of folate, folic acid (FA), which can be reduced by dihydrofolate reductase to THF. The methyl group of 5-methyl-THF is transferred to homocysteine in a reaction catalyzed by methionine synthase (MTR) and utilizing B12 as a cofactor, generating methionine and THF. Alternatively, in the liver, betaine can donate a methyl group for the remethylation of homocysteine in a reaction catalyzed by betaine homocysteine methyltransferase (BHMT). Methionine adenosyltransferase enzymes activate methionine to form S-adenosylmethionine (SAM), the methyl donor for numerous acceptors, including arsenicals, guanidinoacetate (GAA, the precursor to creatine), and DNA, in reactions that involve substrate-specific methyltransferase enzymes. These methylation reactions generate the methylated products and S-adenosylhomocysteine (SAH), a potent product inhibitor of most methyltransferases. SAH is hydrolyzed to generate homocysteine which is either remethylated to regenerate methionine or is directed to the transsulfuration pathway and to glutathionine synthesis. (Inset) Betaine can either be obtained from the diet or can be generated through endogenous synthesis from choline. However, because choline is synthesized de novo through a pathway in which PEMT catalyzes three sequential SAM-dependent methylation reactions, endogenous choline synthesis is a significant consumer of SAM. PEMT uses three molecules of SAM to synthesize phosphatidyl choline (PC) from phosphatidylethanolamine (PE), and is transcriptionally regulated by estrogen.

Candidate Homo sapiens genes, from OCR of the figure and alias matching: PC, HLA-DRB1, BHMT, PEMT, GAA, AS3MT, GAMT, MTR, SLC19A1, MTHFR
